MNXR95412: O acetylcarnintine transport into mitochondria via diffusion

Reaction: O-acetyl-(R)-carnitine [side 1] = O-acetyl-(R)-carnitine [side 2]
Mass and charge balanced. Transport between compartments.
Compounds:
- O-acetyl-(R)-carnitine (MNXM726103; chebi:57589), C9H17NO4, charge 0, SMILES CC(=O)O[C@H](CC(=O)[O-])C[N+](C)(C)C

The same reaction in each source database:
- BiGG ACRNtm (O acetylcarnintine transport into mitochondria via diffusion): O Acetylcarnitine C9H17NO4 [mitochondrion] = O Acetylcarnitine C9H17NO4 [cytosol]
- BiGG ACRNtp (Acetylcarnitine transport out of peroxisome): O Acetylcarnitine C9H17NO4 [cytosol] = O Acetylcarnitine C9H17NO4 [peroxisome]
- BiGG ACRNtr (Transport of Acetyl Carnitine): O Acetylcarnitine C9H17NO4 [cytosol] = O Acetylcarnitine C9H17NO4 [extracellular]
- BiGG EX_acrn_e (Exchange of O-Acetylcarnitine): O Acetylcarnitine C9H17NO4 [model boundary] = O Acetylcarnitine C9H17NO4 [extracellular]
- BiGG SK_acrn_c (EX acrn e): O Acetylcarnitine C9H17NO4 [model boundary] = O Acetylcarnitine C9H17NO4 [cytosol]
- Rhea 74319: O-acetyl-(R)-carnitine(in) = O-acetyl-(R)-carnitine(out)
- ModelSEED rxn09788 (Transport of O-acetylcarnitine, mitochondrial; O-acetylcarnintine transport via diffusion; Transport of O-acetylcarnitine; U123; acetylcarnitine transport): O-Acetylcarnitine [inside] = O-Acetylcarnitine [outside]
- ModelSEED rxn09867 (acetylcarnitine transport out of peroxisome; ACRNtp; O-acetylcarnintine transport via diffusion; Transport of O-acetylcarnitine; acetylcarnitine transport): O-Acetylcarnitine [outside] = O-Acetylcarnitine [inside]
- VMH ACRNtm: O-acetylcarnitine [cytosol] => O-acetylcarnitine [mitochondrion]
- VMH ACRNtr: O-acetylcarnitine [extracellular] => O-acetylcarnitine [cytosol]
- VMH C2tcx: O-acetylcarnitine [peroxisome] => O-acetylcarnitine [cytosol]
